# 8-Demethyl-8-alpha-L-rhamnosyltetracenomycin C
KEGG compound C20974

[Properties]
Formula: C28H28O15
Exact mass: 604.1428
Mol weight: 604.5129

[Reactions]
dTDP-L-rhamnose + 8-Demethyltetracenomycin C <=> dTDP + 8-Demethyl-8-alpha-L-rhamnosyltetracenomycin C (R10955, EC 2.4.1.331)
S-Adenosyl-L-methionine + 8-Demethyl-8-alpha-L-rhamnosyltetracenomycin C <=> S-Adenosyl-L-homocysteine + 8-Demethyl-8-(2-O-methyl-alpha-L-rhamnosyl)tetracenomycin C (R10956, EC 2.1.1.305)

[Pathways]
Biosynthesis of type II polyketide products (map01057)
Metabolic pathways (map01100)
Biosynthesis of secondary metabolites (map01110)

[Modules]
Elloramycin biosynthesis, 8-demethyltetracenomycin C => elloramycin A (M00784)

[Classification]
Lipids > PK  Polyketides > PK13 Aromatic polyketides > PK1312 Other aromatic polyketides

[Cross-references]
PubChem: 254741433
